Gene set: JAMET_SPGS_5-11-DAY-HYPOCOTYL_MODULATED_DN
Species: Arabidopsis thaliana
Database: PlantGSEA
Description: Down- regulated Secretory Pathway Genes (SPGs) with modulated levels of transcripts in 5- and 11-day-old hypocotyls (File 4 PubmedID:19878582)

Background Plant growth is a complex process involving cell division and elongation. Arabidopsis thaliana hypocotyls undergo a 100-fold length increase mainly by cell elongation. Cell enlargement implicates significant changes in the composition and structure of the cell wall. In order to understand cell wall biogenesis during cell elongation, mRNA profiling was made on half- (active elongation) and fully-grown (after growth arrest) etiolated hypocotyls.Results Transcriptomic analysis was focused on two sets of genes. The first set of 856 genes named cell wall genes (CWGs) included genes known to be involved in cell wall biogenesis. A significant proportion of them has detecTable levels of transcripts (55.5%), suggesting that these processes are important throughout hypocotyl elongation and after growth arrest. Genes encoding proteins involved in substrate generation or in synthesis of polysaccharides, and extracellular proteins were found to have high transcript levels. A second set of 2927 genes labeled secretory pathway genes (SPGs) was studied to search for new genes encoding secreted proteins possibly involved in wall expansion. Based on transcript level, 433 genes were selected. Genes not known to be involved in cell elongation were found to have high levels of transcripts. Encoded proteins were proteases, protease inhibitors, proteins with interacting domains, and proteins involved in lipid metabolism. In addition, 125 of them encoded proteins with yet unknown function. Finally, comparison with results of a cell wall proteomic study on the same material revealed that 48 out of the 137 identified proteins were products of the genes having high or moderate level of transcripts. About 15% of the genes encoding proteins identified by proteomics showed levels of transcripts below background.Conclusion Members of known multigenic families involved in cell wall biogenesis, and new genes that might participate in cell elongation were identified. Significant differences were shown in the expression of such genes in half- and fully-grown hypocotyls. No clear correlation was found between the abundance of transcripts (transcriptomic Data) and the presence of the proteins (proteomic Data) demonstrating (i) the importance of post-transcriptional events for the regulation of genes during cell elongation and (ii) that transcriptomic and proteomic Data are complementary
Authors: Liming Lai and Xijin Ge
Collection: Literature

Genes (37):
- AIR3 (Subtilisin-like serine endopeptidase family protein)
- AQI (Peptidase M20/M25/M40 family protein)
- AT1G04800 (glycine-rich protein)
- AT1G08590 (Leucine-rich receptor-like protein kinase family protein)
- AT1G66180 (Eukaryotic aspartyl protease family protein)
- AT1G71695 (Peroxidase superfamily protein)
- AT2G05920 (Subtilase family protein)
- AT2G34080 (Cysteine proteinases superfamily protein)
- AT2G37130 (Peroxidase superfamily protein)
- AT2G43590 (Chitinase family protein)
- AT3G04010 (O-Glycosyl hydrolases family 17 protein)
- AT3G14067 (Subtilase family protein)
- AT3G43960 (Cysteine proteinases superfamily protein)
- AT3G49220 (Plant invertase/pectin methylesterase inhibitor superfamily)
- AT3G52500 (Eukaryotic aspartyl protease family protein)
- AT5G10770 (Eukaryotic aspartyl protease family protein)
- AT5G17820 (Peroxidase superfamily protein)
- AT5G44380 (FAD-binding Berberine family protein)
- ATPMEPCRD (Plant invertase/pectin methylesterase inhibitor superfamily)
- BAM2 (beta-amylase 2)
- BGLU16 (beta glucosidase 16)
- CALS1 (callose synthase 1)
- CESA5 (cellulose synthase 5)
- CP1
- ER (enhancer of rudimentary protein)
- GAMMA-VPE (gamma vacuolar processing enzyme)
- GH9C2 (glycosyl hydrolase 9C2)
- IRX12 (Laccase/Diphenol oxidase family protein)
- LAC17 (laccase 17)
- PME3 (pectin methylesterase 3)
- PRP4 (proline-rich protein 4)
- SBT1.3 (subtilase 1.3)
- SBT4.12 (subtilase 4.12)
- TGG1 (thioglucoside glucohydrolase 1)
- XTH15 (xyloglucan endotransglucosylase/hydrolase 15)
- XTH31 (xyloglucan endo-transglycosylase-related 8)
- XTH32 (xyloglucan endotransglucosylase/hydrolase 32)
